MNXR104855: T4 transport via bicarbonate countertransport

Reaction: hydrogencarbonate [side 1] + L-thyroxine [side 2] = hydrogencarbonate [side 2] + L-thyroxine [side 1]
Mass and charge balanced. Transport between compartments.
Compounds:
- hydrogencarbonate (MNXM1094693; chebi:17544), CHO3, charge -1, SMILES [H]OC(=O)[O-]
- L-thyroxine (MNXM726865; chebi:58448), C15H11I4NO4, charge 0, SMILES [NH3+][C@@H](CC1=CC(I)=C(OC2=CC(I)=C(O)C(I)=C2)C(I)=C1)C(=O)[O-]

The same reaction in each source database:
- BiGG THYOXt (T4 transport via bicarbonate countertransport): Bicarbonate [extracellular] + L-Thyroxine [cytosol] = Bicarbonate [cytosol] + L-Thyroxine [extracellular]
- VMH THYOXt: Bicarbonate [cytosol] + L-thyroxine [extracellular] => Bicarbonate [extracellular] + L-thyroxine [cytosol]
